MNXR153213: CMP-Sia nuclear export

Reaction: CMP-N-acetyl-beta-neuraminate (MNXM1103953) [side 1] = CMP-N-acetyl-beta-neuraminate (MNXM1103953) [side 2]
Mass and charge balanced. Transport between compartments.

The same reaction in each source database:
- BiGG CMPACNAtn (CMP-Sia nuclear export): CMP-N-acetylneuraminate [cytosol] = CMP-N-acetylneuraminate [nucleus]
- BiGG EX_cmpacna_e (Exchange of CMP-N-Acetyl-Beta-Neuraminate): CMP-N-acetylneuraminate [model boundary] = CMP-N-acetylneuraminate [extracellular]
- SABIO-RK 10880: CMP-N-acetylneuraminate [inside] <=> CMP-N-acetylneuraminate [outside]
- VMH CMPACNAtn: CMP-N-acetyl-beta-neuraminate(2-) [nucleus] => CMP-N-acetyl-beta-neuraminate(2-) [cytosol]
